Organism: Escherichia coli K-12 MG1655
Source: EcoCyc 27.1

Reaction steps:
1. ATP + nicotinate adenine dinucleotide + L-glutamine + H2O => H+ + AMP + diphosphate + NAD+ + L-glutamate (EC 6.3.5.1)
   no enzyme is linked to this step in the database
   follows step 4
2. H2O + NAD+ => 2 H+ + β-nicotinamide D-ribonucleotide + AMP (EC 3.6.1.22)
   no enzyme is linked to this step in the database
   follows step 5
3. β-nicotinamide D-ribonucleotide + H2O => ammonium + β-nicotinate D-ribonucleotide (EC 3.5.1.42)
   enzyme: NMN amidohydrolase, encoded by pncC (b2700); Km β-nicotinamide D-ribonucleotide 7 µM, β-nicotinamide D-ribonucleotide 14 µM, β-nicotinamide D-ribonucleotide 6 µM; kcat β-nicotinamide D-ribonucleotide 4.1 /s, β-nicotinamide D-ribonucleotide 3.3 /s; evidence: experimental, PMID 21953451, 7021549, 24530526
4. H+ + ATP + β-nicotinate D-ribonucleotide => diphosphate + nicotinate adenine dinucleotide (EC 2.7.7.18)
   enzyme: nicotinate-nucleotide adenylyltransferase, encoded by nadD (b0639); cofactors: Mg2+; activated by K+; Km β-nicotinamide D-ribonucleotide 9400 µM, β-nicotinate D-ribonucleotide 110 µM, ATP 117 µM, β-nicotinate D-ribonucleotide 80 µM, β-nicotinate D-ribonucleotide 30 µM, diphosphate 1100 µM, nicotinate adenine dinucleotide 4.5 µM, ATP 500 µM; kcat β-nicotinamide D-ribonucleotide 0.76 /s, β-nicotinate D-ribonucleotide 4.9 /s; evidence: experimental, PMID 10894752, 16153292, 19716475, 28455340, 13717628. Note: The enzyme is able to catalyze the reverse reaction as well in vitro [PMID 10894752]; however, it seems unlikely that the diphosphate concentration in vivo is high enough to allow formation of ATP and nicotinate mononucleotide.  Partial purification and characterization of the enzyme in [PMID 4291828] used E. coli B.
5. ammonium + ATP + nicotinate adenine dinucleotide => H+ + AMP + diphosphate + NAD+ (EC 6.3.1.5)
   enzyme: NAD+ synthetase, NH3-dependent, encoded by nadE (b1740); cofactors: Mg2+; inhibited by ADP, adenosine, 3'-deoxyadenosine, psicofuranine, AMP, decoyinine; evidence: experimental, PMID 8195100, 10544053. Note: Purification and characterization of the enzyme in [PMID 4290215] used E. coli B.  Either Mg2+ or Mn2+ could satisfy the metal ion requirement. Mn2+ was more effective at low concentrations, but at high concentrations it inhibited the reaction; Mg2+ did not [PMID 4290215].

Genes (3): pncC, nadD, nadE

Pathway name: NAD salvage pathway II (PNC IV cycle)

Identifier: PWY-7761
Pathway class: NAD Biosynthesis
